Regulon: DtxR regulon
Organism: Clostridium scindens ATCC 35704
Source: RegPrecise 3
Regulator type: Transcription factor
Regulation mode: repressor
Size: 12 genes in 2 operons
Method: comparative genomics reconstruction; positions are relative to the first gene's start codon
Biological process: Metal homeostasis
Effector: New effector
Regulator family: DtxR
Regulator locus tag: CLOSCI_00930, CLOSCI_02596
Regulog: DtxR - Clostridia-3

Regulated operons:
- PF09605-COG0619-COG1123-COG1132-COG2274-dtxR. Site: GGTTAGTTATAACTAACC at -95 (score 5.8). Genes: PF09605 (CLOSCI_02591): Hypothetical bacterial integral membrane protein (Trep_Strep); COG0619 (CLOSCI_02592): ABC-type cobalt transport system, permease component CbiQ and related transporters; COG1123 (CLOSCI_02593): ATPase components of various ABC-type transport systems, contain duplicated ATPase; COG1132 (CLOSCI_02594): ABC-type multidrug transport system, ATPase and permease components; COG2274 (CLOSCI_02595): ABC-type bacteriocin/lantibiotic exporters, contain an N-terminal double-glycine peptidase domain; dtxR (CLOSCI_02596): Putative metal-dependent transcriptional regulator, DtxR family.
- PF09605-COG0619-COG1123-COG1132-COG2274-dtxR. Site: GGTTAGTTATTGCTAATC at -50 (score 6.1). Genes: PF09605 (CLOSCI_00935): Hypothetical bacterial integral membrane protein (Trep_Strep); COG0619 (CLOSCI_00934): ABC-type cobalt transport system, permease component CbiQ and related transporters; COG1123 (CLOSCI_00933): ATPase components of various ABC-type transport systems, contain duplicated ATPase; COG1132 (CLOSCI_00932): ABC-type multidrug transport system, ATPase and permease components; COG2274 (CLOSCI_00931): ABC-type bacteriocin/lantibiotic exporters, contain an N-terminal double-glycine peptidase domain; dtxR (CLOSCI_00930): Putative metal-dependent transcriptional regulator, DtxR family.
